One subsystem of iECS88_1305, a genome-scale metabolic model of Escherichia coli S88: 9 reactions and 8 genes.

1. Aminoacetone:oxygen oxidoreductase(deaminating)(flavin-containing), EC 1.4.3.4, 1.4.3.21, 1.4.3.6
   Aminoacetone + H2O + O2 -> Hydrogen peroxide + Methylglyoxal + Ammonium  (cytosol)

2. Aldose reductase (methylglyoxal), EC 1.1.1.-
   H+ + Methylglyoxal + NADPH -> Acetol cytosol + NADP+  (cytosol)
   Genes: dkgA [ECS88_3392] or dkgB [ECS88_0222] or yeaE [ECS88_1834] or yghZ [ECS88_3383]

3. Glyoxalase III, EC 4.2.1.130
   H2O + Methylglyoxal -> H+ + D-Lactate  (cytosol)

4. D-Lactaldehyde:NAD+ 1-oxidoreductase, EC 1.1.1.79, 1.1.1.78
   H+ + Methylglyoxal + NADH -> D-Lactaldehyde + NAD+  (cytosol)
   Genes: gldA [ECS88_4401]

5. Lacaldehyde reductase (R-propane-1,2-diol forming), EC 1.1.1.77
   H+ + D-Lactaldehyde + NADH <-> (R)-Propane-1,2-diol + NAD+  (cytosol)

6. L-Lactaldehyde:NADP+ 1-oxidoreductase, EC 1.1.1.283, 1.2.1.49
   H+ + Methylglyoxal + NADPH -> L-Lactaldehyde + NADP+  (cytosol)

7. Lactoylglutathione lyase, EC 4.4.1.5
   Reduced glutathione + Methylglyoxal -> (R)-S-Lactoylglutathione  (cytosol)
   Genes: gloA [ECS88_1700]

8. Hydroxyacylglutathione hydrolase, EC 3.1.2.6
   H2O + (R)-S-Lactoylglutathione -> Reduced glutathione + H+ + D-Lactate  (cytosol)
   Genes: gloB [ECS88_0227]

9. Methylglyoxal synthase, EC 4.2.3.3
   Dihydroxyacetone phosphate -> Methylglyoxal + Phosphate  (cytosol)
   Genes: mgsA [ECS88_0985]

Genes: dkgA, dkgB, yeaE, yghZ, gloB, gldA, gloA, mgsA

Subsystem: Methylglyoxal Metabolism